Organism: Homo sapiens
Source: UniProt keyword, keyword

Members (191):
- 2, ABHD8, ACKR2, ACOD1, ADGRE2, AGER, AIM2, AIMP1, ANXA1, ATRN, BCL6, C3, C4A, C4B, C5, CAMK1D, CAMK4, CARD8, CASP4, CCL11, CCL13, CCL16, CCL17, CCL18, CCL19, CCL2, CCL20, CCL21, CCL23, CCL24, CCL25, CCL26, CCL3, CCL4, CCL4L1, CCL5, CCL7, CCL8, CCR2, CD14, CD163, CD180, CD47, CD5L, CERS6, CHI3L1, CHIA, CHST1, CHST2, CHST4
- CLEC7A, CNR2, CSF1, CSF1R, CX3CL1, CX3CR1, CXCL1, CXCL10, CXCL11, CXCL13, CXCL2, CXCL3, CXCL8, CXCL9, DAB2IP, DHX9, ELF3, F2RL1, FFAR2, FFAR3, FFAR4, FUT4, GBP5, GPER1, GSDMD, HAVCR2, HCK, HK1, HMGB1, HMGB2, IFI16, IGHE, IL17A, IL17C, IL17F, IL17RA, IL17RC, IL17RE, IL18, IL18R1, IL18RAP, IL1A, IL1B, IL1R1, IL1RAP, IL1RL2, IL23A, IL23R, IL27, IL34
- IL36A, IL36B, IL36G, IRF5, IRGM, KDM6B, KLKB1, KNG1, LACC1, LOXL3, LXN, LY86, LY96, LYN, MACIR, MEFV, MEP1B, MFHAS1, MIF, MSMP, MYD88, NAIP, NDST1, NFKBID, NINJ1, NKG7, NLRC4, NLRP1, NLRP10, NLRP2, NLRP3, NLRP4, NLRP6, NLRP9, NR1H4, NR4A1, OLR1, PARK7, PIK3CD, PIK3CG, PLA2G2A, PLA2G2E, PLD3, PLD4, PLGRKT, PRKCQ, PRKCZ, PRKD1, PSTPIP1, PYCARD
- PYDC2, PYDC5, RARRES2, REG3A, REG3G, RIPK1, RPS6KA4, RPS6KA5, S100A12, S100A8, S100A9, SBNO1, SEMA7A, SETD4, SMPDL3B, STAB1, THBS1, THEMIS2, TICAM1, TICAM2, TIRAP, TLR1, TLR10, TLR2, TLR3, TLR4, TLR5, TLR6, TLR7, TLR8, TLR9, TNFAIP3, TNIP1, TNIP2, TNIP3, TOLLIP, TRAF3IP2, TRIL, TRIM31, ZC3H12A, ZNF580

Category: Inflammatory response